Schematic illustration of the potential interaction of dietary fiber with the TGFB signaling pathway
Dietary fiber enhances TGF-β signaling and growth inhibition in the gut. Yanna Cao, et al. Am J Physiol Gastrointest Liver Physiol. 2011 Jul;301(1):G156-G164. PMC3129933, F11

Schematic illustration of the potential interaction of dietary fiber with the TGF-β signaling pathway. Upon binding to its receptors (TβRs) on the gut epithelial cells, TGF-β activates (or phosphorylates) Smad3 and inhibits Id2 expression. Butyrate, derived from dietary fiber in the gut, acts on the gut epithelial cells to increase Smad3 expression and subsequently to inhibit Id2 expression, thereby enhancing TGF-β-induced growth inhibition through cell cycle arrest and apoptosis induction.

Candidate Homo sapiens genes, from OCR of the figure and alias matching: TGFB2, ID2, TGFB1, TGFB3, SMAD3
